Organism: Bacillus subtilis 168
Source: SubtiWiki functional category

Genes and their functions:
- glpD (BSU_09300): glycerol utilization
   product: glycerol-3-phosphate dehydrogenase (menaquinone 7)
   EC: 1.1.5.3
   reaction: quinone + sn-glycerol 3-phosphate => quinol + dihydroxyacetone phosphate (according to UniProt)
   cofactors: FAD (according to UniProt)
   localization: cytoplasm (according to Swiss-Prot)
- glpF (BSU_09280): glycerol uptake
   product: glycerol facilitator
   reaction: uptake of glycerol
   localization: cell membrane (according to UniProt)
- glpK (BSU_09290): glycerol utilization
   product: glycerol kinase
   EC: 2.7.1.30
   reaction: ATP + glycerol => ADP + H+ + sn-glycerol 3-phosphate (according to UniProt)
   modification: phosphorylation (His230) (according to Swiss-Prot)
- glpP (BSU_09270): regulation of glycerol and glycerol-3-phosphate utilization
   product: transcriptional antiterminator
- glpQ (BSU_02130): glycerol-3-phosphate utilization, degradation of wall teichoic acid during phosphate starvation
   product: glycerolphosphate diester phosphodiesterase
   EC: 3.1.4.46
   reaction: exohydrolytic activity on wall teichoic acid, acts in concert with phoD [PMID 27780866]; removes glycerolphosphates from the free end of the unsubstituted wall teichoic acid up to the peptidoglycan linker [PMID 32047114]; sn-glycero-3-phosphoester + H2O => alcohol + H+ + sn-glycerol 3-phosphate (according to UniProt)
   localization: extracellular (signal peptide) [PMID 18957862]
- glpT (BSU_02140): glycerol-3-phosphate uptake
   product: glycerol-3-phosphate permease
   reaction: uptake of glycerol-3-phosphate
   localization: cell membrane (according to UniProt)

The category is: Utilization of glycerol/ glycerol-3-phosphate

Parent categories: Metabolism > Carbon metabolism > Utilization of specific carbon sources
